# Glycerol-3-phosphate dehydrogenase [NAD+], cytoplasmic (gene GPD1, UniProt Q5EA88, BMDBP00931) (part 30 of 47)

Organism: Bos taurus

## Pathways
De Novo Triacylglycerol Biosynthesis TG(18:3(6Z,9Z,12Z)/20:0/20:3(5Z,8Z,11Z)) (SMP0075671); De Novo Triacylglycerol Biosynthesis TG(18:3(6Z,9Z,12Z)/20:0/20:3(8Z,11Z,14Z)) (SMP0075672); De Novo Triacylglycerol Biosynthesis TG(18:3(6Z,9Z,12Z)/20:0/20:4(5Z,8Z,11Z,14Z)) (SMP0075673); De Novo Triacylglycerol Biosynthesis TG(18:3(6Z,9Z,12Z)/20:0/20:4(8Z,11Z,14Z,17Z)) (SMP0075674); De Novo Triacylglycerol Biosynthesis TG(18:3(6Z,9Z,12Z)/20:0/20:5(5Z,8Z,11Z,14Z,17Z)) (SMP0075675); De Novo Triacylglycerol Biosynthesis TG(18:3(6Z,9Z,12Z)/20:0/22:0) (SMP0075676); De Novo Triacylglycerol Biosynthesis TG(18:3(6Z,9Z,12Z)/20:0/22:1(13Z)) (SMP0075677); De Novo Triacylglycerol Biosynthesis TG(18:3(6Z,9Z,12Z)/20:0/22:2(13Z,16Z)) (SMP0075678); De Novo Triacylglycerol Biosynthesis TG(18:3(6Z,9Z,12Z)/20:0/22:4(7Z,10Z,13Z,16Z)) (SMP0075679); De Novo Triacylglycerol Biosynthesis TG(18:3(6Z,9Z,12Z)/20:0/22:5(4Z,7Z,10Z,13Z,16Z)) (SMP0075680); De Novo Triacylglycerol Biosynthesis TG(18:3(6Z,9Z,12Z)/20:0/22:5(7Z,10Z,13Z,16Z,19Z)) (SMP0075681); De Novo Triacylglycerol Biosynthesis TG(18:3(6Z,9Z,12Z)/20:0/22:6(4Z,7Z,10Z,13Z,16Z,19Z)) (SMP0075682); De Novo Triacylglycerol Biosynthesis TG(18:3(6Z,9Z,12Z)/20:0/24:0) (SMP0075683); De Novo Triacylglycerol Biosynthesis TG(18:3(6Z,9Z,12Z)/20:0/24:1(15Z)) (SMP0075684); De Novo Triacylglycerol Biosynthesis TG(18:3(6Z,9Z,12Z)/20:1(11Z)/20:1(11Z)) (SMP0075685); De Novo Triacylglycerol Biosynthesis TG(18:3(6Z,9Z,12Z)/20:1(11Z)/20:2(11Z,14Z)) (SMP0075686); De Novo Triacylglycerol Biosynthesis TG(18:3(6Z,9Z,12Z)/20:1(11Z)/20:3(5Z,8Z,11Z)) (SMP0075687); De Novo Triacylglycerol Biosynthesis TG(18:3(6Z,9Z,12Z)/20:1(11Z)/20:3(8Z,11Z,14Z)) (SMP0075688); De Novo Triacylglycerol Biosynthesis TG(18:3(6Z,9Z,12Z)/20:1(11Z)/20:4(5Z,8Z,11Z,14Z)) (SMP0075689); De Novo Triacylglycerol Biosynthesis TG(18:3(6Z,9Z,12Z)/20:1(11Z)/20:4(8Z,11Z,14Z,17Z)) (SMP0075690); De Novo Triacylglycerol Biosynthesis TG(18:3(6Z,9Z,12Z)/20:1(11Z)/20:5(5Z,8Z,11Z,14Z,17Z)) (SMP0075691); De Novo Triacylglycerol Biosynthesis TG(18:3(6Z,9Z,12Z)/20:1(11Z)/22:0) (SMP0075692); De Novo Triacylglycerol Biosynthesis TG(18:3(6Z,9Z,12Z)/20:1(11Z)/22:1(13Z)) (SMP0075693); De Novo Triacylglycerol Biosynthesis TG(18:3(6Z,9Z,12Z)/20:1(11Z)/22:2(13Z,16Z)) (SMP0075694); De Novo Triacylglycerol Biosynthesis TG(18:3(6Z,9Z,12Z)/20:1(11Z)/22:4(7Z,10Z,13Z,16Z)) (SMP0075695); De Novo Triacylglycerol Biosynthesis TG(18:3(6Z,9Z,12Z)/20:1(11Z)/22:5(4Z,7Z,10Z,13Z,16Z)) (SMP0075696); De Novo Triacylglycerol Biosynthesis TG(18:3(6Z,9Z,12Z)/20:1(11Z)/22:5(7Z,10Z,13Z,16Z,19Z)) (SMP0075697); De Novo Triacylglycerol Biosynthesis TG(18:3(6Z,9Z,12Z)/20:1(11Z)/22:6(4Z,7Z,10Z,13Z,16Z,19Z)) (SMP0075698); De Novo Triacylglycerol Biosynthesis TG(18:3(6Z,9Z,12Z)/20:1(11Z)/24:0) (SMP0075699); De Novo Triacylglycerol Biosynthesis TG(18:3(6Z,9Z,12Z)/20:1(11Z)/24:1(15Z)) (SMP0075700); De Novo Triacylglycerol Biosynthesis TG(18:3(6Z,9Z,12Z)/20:2(11Z,14Z)/20:2(11Z,14Z)) (SMP0075701); De Novo Triacylglycerol Biosynthesis TG(18:3(6Z,9Z,12Z)/20:2(11Z,14Z)/20:3(5Z,8Z,11Z)) (SMP0075702); De Novo Triacylglycerol Biosynthesis TG(18:3(6Z,9Z,12Z)/20:2(11Z,14Z)/20:3(8Z,11Z,14Z)) (SMP0075703); De Novo Triacylglycerol Biosynthesis TG(18:3(6Z,9Z,12Z)/20:2(11Z,14Z)/20:4(5Z,8Z,11Z,14Z)) (SMP0075704); De Novo Triacylglycerol Biosynthesis TG(18:3(6Z,9Z,12Z)/20:2(11Z,14Z)/20:4(8Z,11Z,14Z,17Z)) (SMP0075705); De Novo Triacylglycerol Biosynthesis TG(18:3(6Z,9Z,12Z)/20:2(11Z,14Z)/20:5(5Z,8Z,11Z,14Z,17Z)) (SMP0075706); De Novo Triacylglycerol Biosynthesis TG(18:3(6Z,9Z,12Z)/20:2(11Z,14Z)/22:0) (SMP0075707); De Novo Triacylglycerol Biosynthesis TG(18:3(6Z,9Z,12Z)/20:2(11Z,14Z)/22:1(13Z)) (SMP0075708); De Novo Triacylglycerol Biosynthesis TG(18:3(6Z,9Z,12Z)/20:2(11Z,14Z)/22:2(13Z,16Z)) (SMP0075709); De Novo Triacylglycerol Biosynthesis TG(18:3(6Z,9Z,12Z)/20:2(11Z,14Z)/22:4(7Z,10Z,13Z,16Z)) (SMP0075710); De Novo Triacylglycerol Biosynthesis TG(18:3(6Z,9Z,12Z)/20:2(11Z,14Z)/22:5(4Z,7Z,10Z,13Z,16Z)) (SMP0075711); De Novo Triacylglycerol Biosynthesis TG(18:3(6Z,9Z,12Z)/20:2(11Z,14Z)/22:5(7Z,10Z,13Z,16Z,19Z)) (SMP0075712); De Novo Triacylglycerol Biosynthesis TG(18:3(6Z,9Z,12Z)/20:2(11Z,14Z)/22:6(4Z,7Z,10Z,13Z,16Z,19Z)) (SMP0075713); De Novo Triacylglycerol Biosynthesis TG(18:3(6Z,9Z,12Z)/20:2(11Z,14Z)/24:0) (SMP0075714); De Novo Triacylglycerol Biosynthesis TG(18:3(6Z,9Z,12Z)/20:2(11Z,14Z)/24:1(15Z)) (SMP0075715); De Novo Triacylglycerol Biosynthesis TG(18:3(6Z,9Z,12Z)/20:3(5Z,8Z,11Z)/20:3(5Z,8Z,11Z)) (SMP0075716); De Novo Triacylglycerol Biosynthesis TG(18:3(6Z,9Z,12Z)/20:3(5Z,8Z,11Z)/20:3(8Z,11Z,14Z)) (SMP0075717); De Novo Triacylglycerol Biosynthesis TG(18:3(6Z,9Z,12Z)/20:3(5Z,8Z,11Z)/20:4(5Z,8Z,11Z,14Z)) (SMP0075718); De Novo Triacylglycerol Biosynthesis TG(18:3(6Z,9Z,12Z)/20:3(5Z,8Z,11Z)/20:4(8Z,11Z,14Z,17Z)) (SMP0075719); De Novo Triacylglycerol Biosynthesis TG(18:3(6Z,9Z,12Z)/20:3(5Z,8Z,11Z)/20:5(5Z,8Z,11Z,14Z,17Z)) (SMP0075720); De Novo Triacylglycerol Biosynthesis TG(18:3(6Z,9Z,12Z)/20:3(5Z,8Z,11Z)/22:0) (SMP0075721); De Novo Triacylglycerol Biosynthesis TG(18:3(6Z,9Z,12Z)/20:3(5Z,8Z,11Z)/22:1(13Z)) (SMP0075722); De Novo Triacylglycerol Biosynthesis TG(18:3(6Z,9Z,12Z)/20:3(5Z,8Z,11Z)/22:2(13Z,16Z)) (SMP0075723); De Novo Triacylglycerol Biosynthesis TG(18:3(6Z,9Z,12Z)/20:3(5Z,8Z,11Z)/22:4(7Z,10Z,13Z,16Z)) (SMP0075724); De Novo Triacylglycerol Biosynthesis TG(18:3(6Z,9Z,12Z)/20:3(5Z,8Z,11Z)/22:5(4Z,7Z,10Z,13Z,16Z)) (SMP0075725); De Novo Triacylglycerol Biosynthesis TG(18:3(6Z,9Z,12Z)/20:3(5Z,8Z,11Z)/22:5(7Z,10Z,13Z,16Z,19Z)) (SMP0075726); De Novo Triacylglycerol Biosynthesis TG(18:3(6Z,9Z,12Z)/20:3(5Z,8Z,11Z)/22:6(4Z,7Z,10Z,13Z,16Z,19Z)) (SMP0075727); De Novo Triacylglycerol Biosynthesis TG(18:3(6Z,9Z,12Z)/20:3(5Z,8Z,11Z)/24:0) (SMP0075728); De Novo Triacylglycerol Biosynthesis TG(18:3(6Z,9Z,12Z)/20:3(5Z,8Z,11Z)/24:1(15Z)) (SMP0075729); De Novo Triacylglycerol Biosynthesis TG(18:3(6Z,9Z,12Z)/20:3(8Z,11Z,14Z)/20:3(8Z,11Z,14Z)) (SMP0075730); De Novo Triacylglycerol Biosynthesis TG(18:3(6Z,9Z,12Z)/20:3(8Z,11Z,14Z)/20:4(5Z,8Z,11Z,14Z)) (SMP0075731); De Novo Triacylglycerol Biosynthesis TG(18:3(6Z,9Z,12Z)/20:3(8Z,11Z,14Z)/20:4(8Z,11Z,14Z,17Z)) (SMP0075732); De Novo Triacylglycerol Biosynthesis TG(18:3(6Z,9Z,12Z)/20:3(8Z,11Z,14Z)/20:5(5Z,8Z,11Z,14Z,17Z)) (SMP0075733); De Novo Triacylglycerol Biosynthesis TG(18:3(6Z,9Z,12Z)/20:3(8Z,11Z,14Z)/22:0) (SMP0075734); De Novo Triacylglycerol Biosynthesis TG(18:3(6Z,9Z,12Z)/20:3(8Z,11Z,14Z)/22:1(13Z)) (SMP0075735); De Novo Triacylglycerol Biosynthesis TG(18:3(6Z,9Z,12Z)/20:3(8Z,11Z,14Z)/22:2(13Z,16Z)) (SMP0075736); De Novo Triacylglycerol Biosynthesis TG(18:3(6Z,9Z,12Z)/20:3(8Z,11Z,14Z)/22:4(7Z,10Z,13Z,16Z)) (SMP0075737); De Novo Triacylglycerol Biosynthesis TG(18:3(6Z,9Z,12Z)/20:3(8Z,11Z,14Z)/22:5(4Z,7Z,10Z,13Z,16Z)) (SMP0075738); De Novo Triacylglycerol Biosynthesis TG(18:3(6Z,9Z,12Z)/20:3(8Z,11Z,14Z)/22:5(7Z,10Z,13Z,16Z,19Z)) (SMP0075739); De Novo Triacylglycerol Biosynthesis TG(18:3(6Z,9Z,12Z)/20:3(8Z,11Z,14Z)/22:6(4Z,7Z,10Z,13Z,16Z,19Z)) (SMP0075740); De Novo Triacylglycerol Biosynthesis TG(18:3(6Z,9Z,12Z)/20:3(8Z,11Z,14Z)/24:0) (SMP0075741); De Novo Triacylglycerol Biosynthesis TG(18:3(6Z,9Z,12Z)/20:3(8Z,11Z,14Z)/24:1(15Z)) (SMP0075742); De Novo Triacylglycerol Biosynthesis TG(18:3(6Z,9Z,12Z)/20:4(5Z,8Z,11Z,14Z)/20:4(5Z,8Z,11Z,14Z)) (SMP0075743); De Novo Triacylglycerol Biosynthesis TG(18:3(6Z,9Z,12Z)/20:4(5Z,8Z,11Z,14Z)/20:4(8Z,11Z,14Z,17Z)) (SMP0075744); De Novo Triacylglycerol Biosynthesis TG(18:3(6Z,9Z,12Z)/20:4(5Z,8Z,11Z,14Z)/20:5(5Z,8Z,11Z,14Z,17Z)) (SMP0075745); De Novo Triacylglycerol Biosynthesis TG(18:3(6Z,9Z,12Z)/20:4(5Z,8Z,11Z,14Z)/22:0) (SMP0075746); De Novo Triacylglycerol Biosynthesis TG(18:3(6Z,9Z,12Z)/20:4(5Z,8Z,11Z,14Z)/22:1(13Z)) (SMP0075747); De Novo Triacylglycerol Biosynthesis TG(18:3(6Z,9Z,12Z)/20:4(5Z,8Z,11Z,14Z)/22:2(13Z,16Z)) (SMP0075748); De Novo Triacylglycerol Biosynthesis TG(18:3(6Z,9Z,12Z)/20:4(5Z,8Z,11Z,14Z)/22:4(7Z,10Z,13Z,16Z)) (SMP0075749); De Novo Triacylglycerol Biosynthesis TG(18:3(6Z,9Z,12Z)/20:4(5Z,8Z,11Z,14Z)/22:5(4Z,7Z,10Z,13Z,16Z)) (SMP0075750); De Novo Triacylglycerol Biosynthesis TG(18:3(6Z,9Z,12Z)/20:4(5Z,8Z,11Z,14Z)/22:5(7Z,10Z,13Z,16Z,19Z)) (SMP0075751); De Novo Triacylglycerol Biosynthesis TG(18:3(6Z,9Z,12Z)/20:4(5Z,8Z,11Z,14Z)/22:6(4Z,7Z,10Z,13Z,16Z,19Z)) (SMP0075752); De Novo Triacylglycerol Biosynthesis TG(18:3(6Z,9Z,12Z)/20:4(5Z,8Z,11Z,14Z)/24:0) (SMP0075753); De Novo Triacylglycerol Biosynthesis TG(18:3(6Z,9Z,12Z)/20:4(5Z,8Z,11Z,14Z)/24:1(15Z)) (SMP0075754); De Novo Triacylglycerol Biosynthesis TG(18:3(6Z,9Z,12Z)/20:4(8Z,11Z,14Z,17Z)/20:4(8Z,11Z,14Z,17Z)) (SMP0075755); De Novo Triacylglycerol Biosynthesis TG(18:3(6Z,9Z,12Z)/20:4(8Z,11Z,14Z,17Z)/20:5(5Z,8Z,11Z,14Z,17Z)) (SMP0075756); De Novo Triacylglycerol Biosynthesis TG(18:3(6Z,9Z,12Z)/20:4(8Z,11Z,14Z,17Z)/22:0) (SMP0075757); De Novo Triacylglycerol Biosynthesis TG(18:3(6Z,9Z,12Z)/20:4(8Z,11Z,14Z,17Z)/22:1(13Z)) (SMP0075758); De Novo Triacylglycerol Biosynthesis TG(18:3(6Z,9Z,12Z)/20:4(8Z,11Z,14Z,17Z)/22:2(13Z,16Z)) (SMP0075759); De Novo Triacylglycerol Biosynthesis TG(18:3(6Z,9Z,12Z)/20:4(8Z,11Z,14Z,17Z)/22:4(7Z,10Z,13Z,16Z)) (SMP0075760); De Novo Triacylglycerol Biosynthesis TG(18:3(6Z,9Z,12Z)/20:4(8Z,11Z,14Z,17Z)/22:5(4Z,7Z,10Z,13Z,16Z)) (SMP0075761); De Novo Triacylglycerol Biosynthesis TG(18:3(6Z,9Z,12Z)/20:4(8Z,11Z,14Z,17Z)/22:5(7Z,10Z,13Z,16Z,19Z)) (SMP0075762); De Novo Triacylglycerol Biosynthesis TG(18:3(6Z,9Z,12Z)/20:4(8Z,11Z,14Z,17Z)/22:6(4Z,7Z,10Z,13Z,16Z,19Z)) (SMP0075763); De Novo Triacylglycerol Biosynthesis TG(18:3(6Z,9Z,12Z)/20:4(8Z,11Z,14Z,17Z)/24:0) (SMP0075764); De Novo Triacylglycerol Biosynthesis TG(18:3(6Z,9Z,12Z)/20:4(8Z,11Z,14Z,17Z)/24:1(15Z)) (SMP0075765); De Novo Triacylglycerol Biosynthesis TG(18:3(6Z,9Z,12Z)/20:5(5Z,8Z,11Z,14Z,17Z)/20:5(5Z,8Z,11Z,14Z,17Z)) (SMP0075766); De Novo Triacylglycerol Biosynthesis TG(18:3(6Z,9Z,12Z)/20:5(5Z,8Z,11Z,14Z,17Z)/22:0) (SMP0075767); De Novo Triacylglycerol Biosynthesis TG(18:3(6Z,9Z,12Z)/20:5(5Z,8Z,11Z,14Z,17Z)/22:1(13Z)) (SMP0075768); De Novo Triacylglycerol Biosynthesis TG(18:3(6Z,9Z,12Z)/20:5(5Z,8Z,11Z,14Z,17Z)/22:2(13Z,16Z)) (SMP0075769); De Novo Triacylglycerol Biosynthesis TG(18:3(6Z,9Z,12Z)/20:5(5Z,8Z,11Z,14Z,17Z)/22:4(7Z,10Z,13Z,16Z)) (SMP0075770); De Novo Triacylglycerol Biosynthesis TG(18:3(6Z,9Z,12Z)/20:5(5Z,8Z,11Z,14Z,17Z)/22:5(4Z,7Z,10Z,13Z,16Z)) (SMP0075771); De Novo Triacylglycerol Biosynthesis TG(18:3(6Z,9Z,12Z)/20:5(5Z,8Z,11Z,14Z,17Z)/22:5(7Z,10Z,13Z,16Z,19Z)) (SMP0075772); De Novo Triacylglycerol Biosynthesis TG(18:3(6Z,9Z,12Z)/20:5(5Z,8Z,11Z,14Z,17Z)/22:6(4Z,7Z,10Z,13Z,16Z,19Z)) (SMP0075773); De Novo Triacylglycerol Biosynthesis TG(18:3(6Z,9Z,12Z)/20:5(5Z,8Z,11Z,14Z,17Z)/24:0) (SMP0075774); De Novo Triacylglycerol Biosynthesis TG(18:3(6Z,9Z,12Z)/20:5(5Z,8Z,11Z,14Z,17Z)/24:1(15Z)) (SMP0075775); De Novo Triacylglycerol Biosynthesis TG(18:3(6Z,9Z,12Z)/22:0/22:0) (SMP0075776); De Novo Triacylglycerol Biosynthesis TG(18:3(6Z,9Z,12Z)/22:0/22:1(13Z)) (SMP0075777); De Novo Triacylglycerol Biosynthesis TG(18:3(6Z,9Z,12Z)/22:0/22:2(13Z,16Z)) (SMP0075778); De Novo Triacylglycerol Biosynthesis TG(18:3(6Z,9Z,12Z)/22:0/22:4(7Z,10Z,13Z,16Z)) (SMP0075779); De Novo Triacylglycerol Biosynthesis TG(18:3(6Z,9Z,12Z)/22:0/22:5(4Z,7Z,10Z,13Z,16Z)) (SMP0075780); De Novo Triacylglycerol Biosynthesis TG(18:3(6Z,9Z,12Z)/22:0/22:5(7Z,10Z,13Z,16Z,19Z)) (SMP0075781); De Novo Triacylglycerol Biosynthesis TG(18:3(6Z,9Z,12Z)/22:0/22:6(4Z,7Z,10Z,13Z,16Z,19Z)) (SMP0075782); De Novo Triacylglycerol Biosynthesis TG(18:3(6Z,9Z,12Z)/22:0/24:0) (SMP0075783); De Novo Triacylglycerol Biosynthesis TG(18:3(6Z,9Z,12Z)/22:0/24:1(15Z)) (SMP0075784); De Novo Triacylglycerol Biosynthesis TG(18:3(6Z,9Z,12Z)/22:1(13Z)/22:1(13Z)) (SMP0075785); De Novo Triacylglycerol Biosynthesis TG(18:3(6Z,9Z,12Z)/22:1(13Z)/22:2(13Z,16Z)) (SMP0075786); De Novo Triacylglycerol Biosynthesis TG(18:3(6Z,9Z,12Z)/22:1(13Z)/22:4(7Z,10Z,13Z,16Z)) (SMP0075787); De Novo Triacylglycerol Biosynthesis TG(18:3(6Z,9Z,12Z)/22:1(13Z)/22:5(4Z,7Z,10Z,13Z,16Z)) (SMP0075788); De Novo Triacylglycerol Biosynthesis TG(18:3(6Z,9Z,12Z)/22:1(13Z)/22:5(7Z,10Z,13Z,16Z,19Z)) (SMP0075789); De Novo Triacylglycerol Biosynthesis TG(18:3(6Z,9Z,12Z)/22:1(13Z)/22:6(4Z,7Z,10Z,13Z,16Z,19Z)) (SMP0075790); De Novo Triacylglycerol Biosynthesis TG(18:3(6Z,9Z,12Z)/22:1(13Z)/24:0) (SMP0075791); De Novo Triacylglycerol Biosynthesis TG(18:3(6Z,9Z,12Z)/22:1(13Z)/24:1(15Z)) (SMP0075792); De Novo Triacylglycerol Biosynthesis TG(18:3(6Z,9Z,12Z)/22:2(13Z,16Z)/22:2(13Z,16Z)) (SMP0075793); De Novo Triacylglycerol Biosynthesis TG(18:3(6Z,9Z,12Z)/22:2(13Z,16Z)/22:4(7Z,10Z,13Z,16Z)) (SMP0075794); De Novo Triacylglycerol Biosynthesis TG(18:3(6Z,9Z,12Z)/22:2(13Z,16Z)/22:5(4Z,7Z,10Z,13Z,16Z)) (SMP0075795); De Novo Triacylglycerol Biosynthesis TG(18:3(6Z,9Z,12Z)/22:2(13Z,16Z)/22:5(7Z,10Z,13Z,16Z,19Z)) (SMP0075796); De Novo Triacylglycerol Biosynthesis TG(18:3(6Z,9Z,12Z)/22:2(13Z,16Z)/22:6(4Z,7Z,10Z,13Z,16Z,19Z)) (SMP0075797); De Novo Triacylglycerol Biosynthesis TG(18:3(6Z,9Z,12Z)/22:2(13Z,16Z)/24:0) (SMP0075798); De Novo Triacylglycerol Biosynthesis TG(18:3(6Z,9Z,12Z)/22:2(13Z,16Z)/24:1(15Z)) (SMP0075799); De Novo Triacylglycerol Biosynthesis TG(18:3(6Z,9Z,12Z)/22:4(7Z,10Z,13Z,16Z)/22:4(7Z,10Z,13Z,16Z)) (SMP0075800); De Novo Triacylglycerol Biosynthesis TG(18:3(6Z,9Z,12Z)/22:4(7Z,10Z,13Z,16Z)/22:5(4Z,7Z,10Z,13Z,16Z)) (SMP0075801); De Novo Triacylglycerol Biosynthesis TG(18:3(6Z,9Z,12Z)/22:4(7Z,10Z,13Z,16Z)/22:5(7Z,10Z,13Z,16Z,19Z)) (SMP0075802); De Novo Triacylglycerol Biosynthesis TG(18:3(6Z,9Z,12Z)/22:4(7Z,10Z,13Z,16Z)/22:6(4Z,7Z,10Z,13Z,16Z,19Z)) (SMP0075803); De Novo Triacylglycerol Biosynthesis TG(18:3(6Z,9Z,12Z)/22:4(7Z,10Z,13Z,16Z)/24:0) (SMP0075804); De Novo Triacylglycerol Biosynthesis TG(18:3(6Z,9Z,12Z)/22:4(7Z,10Z,13Z,16Z)/24:1(15Z)) (SMP0075805); De Novo Triacylglycerol Biosynthesis TG(18:3(6Z,9Z,12Z)/22:5(4Z,7Z,10Z,13Z,16Z)/22:5(4Z,7Z,10Z,13Z,16Z)) (SMP0075806); De Novo Triacylglycerol Biosynthesis TG(18:3(6Z,9Z,12Z)/22:5(4Z,7Z,10Z,13Z,16Z)/22:5(7Z,10Z,13Z,16Z,19Z)) (SMP0075807); De Novo Triacylglycerol Biosynthesis TG(18:3(6Z,9Z,12Z)/22:5(4Z,7Z,10Z,13Z,16Z)/22:6(4Z,7Z,10Z,13Z,16Z,19Z)) (SMP0075808); De Novo Triacylglycerol Biosynthesis TG(18:3(6Z,9Z,12Z)/22:5(4Z,7Z,10Z,13Z,16Z)/24:0) (SMP0075809); De Novo Triacylglycerol Biosynthesis TG(18:3(6Z,9Z,12Z)/22:5(4Z,7Z,10Z,13Z,16Z)/24:1(15Z)) (SMP0075810); De Novo Triacylglycerol Biosynthesis TG(18:3(6Z,9Z,12Z)/22:5(7Z,10Z,13Z,16Z,19Z)/22:5(7Z,10Z,13Z,16Z,19Z)) (SMP0075811); De Novo Triacylglycerol Biosynthesis TG(18:3(6Z,9Z,12Z)/22:5(7Z,10Z,13Z,16Z,19Z)/22:6(4Z,7Z,10Z,13Z,16Z,19Z)) (SMP0075812); De Novo Triacylglycerol Biosynthesis TG(18:3(6Z,9Z,12Z)/22:5(7Z,10Z,13Z,16Z,19Z)/24:0) (SMP0075813); De Novo Triacylglycerol Biosynthesis TG(18:3(6Z,9Z,12Z)/22:5(7Z,10Z,13Z,16Z,19Z)/24:1(15Z)) (SMP0075814); De Novo Triacylglycerol Biosynthesis TG(18:3(6Z,9Z,12Z)/22:6(4Z,7Z,10Z,13Z,16Z,19Z)/22:6(4Z,7Z,10Z,13Z,16Z,19Z)) (SMP0075815); De Novo Triacylglycerol Biosynthesis TG(18:3(6Z,9Z,12Z)/22:6(4Z,7Z,10Z,13Z,16Z,19Z)/24:0) (SMP0075816); De Novo Triacylglycerol Biosynthesis TG(18:3(6Z,9Z,12Z)/22:6(4Z,7Z,10Z,13Z,16Z,19Z)/24:1(15Z)) (SMP0075817); De Novo Triacylglycerol Biosynthesis TG(18:3(6Z,9Z,12Z)/24:0/24:0) (SMP0075818); De Novo Triacylglycerol Biosynthesis TG(18:3(6Z,9Z,12Z)/24:0/24:1(15Z)) (SMP0075819); De Novo Triacylglycerol Biosynthesis TG(18:3(6Z,9Z,12Z)/24:1(15Z)/24:1(15Z)) (SMP0075820); De Novo Triacylglycerol Biosynthesis TG(18:3(9Z,12Z,15Z)/18:3(9Z,12Z,15Z)/18:3(9Z,12Z,15Z)) (SMP0075821); De Novo Triacylglycerol Biosynthesis TG(18:3(9Z,12Z,15Z)/18:3(9Z,12Z,15Z)/18:4(6Z,9Z,12Z,15Z)) (SMP0075822); De Novo Triacylglycerol Biosynthesis TG(18:3(9Z,12Z,15Z)/18:3(9Z,12Z,15Z)/20:0) (SMP0075823); De Novo Triacylglycerol Biosynthesis TG(18:3(9Z,12Z,15Z)/18:3(9Z,12Z,15Z)/20:1(11Z)) (SMP0075824); De Novo Triacylglycerol Biosynthesis TG(18:3(9Z,12Z,15Z)/18:3(9Z,12Z,15Z)/20:2(11Z,14Z)) (SMP0075825); De Novo Triacylglycerol Biosynthesis TG(18:3(9Z,12Z,15Z)/18:3(9Z,12Z,15Z)/20:3(5Z,8Z,11Z)) (SMP0075826); De Novo Triacylglycerol Biosynthesis TG(18:3(9Z,12Z,15Z)/18:3(9Z,12Z,15Z)/20:3(8Z,11Z,14Z)) (SMP0075827); De Novo Triacylglycerol Biosynthesis TG(18:3(9Z,12Z,15Z)/18:3(9Z,12Z,15Z)/20:4(5Z,8Z,11Z,14Z)) (SMP0075828); De Novo Triacylglycerol Biosynthesis TG(18:3(9Z,12Z,15Z)/18:3(9Z,12Z,15Z)/20:4(8Z,11Z,14Z,17Z)) (SMP0075829); De Novo Triacylglycerol Biosynthesis TG(18:3(9Z,12Z,15Z)/18:3(9Z,12Z,15Z)/20:5(5Z,8Z,11Z,14Z,17Z)) (SMP0075830); De Novo Triacylglycerol Biosynthesis TG(18:3(9Z,12Z,15Z)/18:3(9Z,12Z,15Z)/22:0) (SMP0075831); De Novo Triacylglycerol Biosynthesis TG(18:3(9Z,12Z,15Z)/18:3(9Z,12Z,15Z)/22:1(13Z)) (SMP0075832); De Novo Triacylglycerol Biosynthesis TG(18:3(9Z,12Z,15Z)/18:3(9Z,12Z,15Z)/22:2(13Z,16Z)) (SMP0075833); De Novo Triacylglycerol Biosynthesis TG(18:3(9Z,12Z,15Z)/18:3(9Z,12Z,15Z)/22:4(7Z,10Z,13Z,16Z)) (SMP0075834); De Novo Triacylglycerol Biosynthesis TG(18:3(9Z,12Z,15Z)/18:3(9Z,12Z,15Z)/22:5(4Z,7Z,10Z,13Z,16Z)) (SMP0075835); De Novo Triacylglycerol Biosynthesis TG(18:3(9Z,12Z,15Z)/18:3(9Z,12Z,15Z)/22:5(7Z,10Z,13Z,16Z,19Z)) (SMP0075836); De Novo Triacylglycerol Biosynthesis TG(18:3(9Z,12Z,15Z)/18:3(9Z,12Z,15Z)/22:6(4Z,7Z,10Z,13Z,16Z,19Z)) (SMP0075837); De Novo Triacylglycerol Biosynthesis TG(18:3(9Z,12Z,15Z)/18:3(9Z,12Z,15Z)/24:0) (SMP0075838); De Novo Triacylglycerol Biosynthesis TG(18:3(9Z,12Z,15Z)/18:3(9Z,12Z,15Z)/24:1(15Z)) (SMP0075839); De Novo Triacylglycerol Biosynthesis TG(18:3(9Z,12Z,15Z)/18:4(6Z,9Z,12Z,15Z)/18:4(6Z,9Z,12Z,15Z)) (SMP0075840); De Novo Triacylglycerol Biosynthesis TG(18:3(9Z,12Z,15Z)/18:4(6Z,9Z,12Z,15Z)/20:0) (SMP0075841); De Novo Triacylglycerol Biosynthesis TG(18:3(9Z,12Z,15Z)/18:4(6Z,9Z,12Z,15Z)/20:1(11Z)) (SMP0075842); De Novo Triacylglycerol Biosynthesis TG(18:3(9Z,12Z,15Z)/18:4(6Z,9Z,12Z,15Z)/20:2(11Z,14Z)) (SMP0075843); De Novo Triacylglycerol Biosynthesis TG(18:3(9Z,12Z,15Z)/18:4(6Z,9Z,12Z,15Z)/20:3(5Z,8Z,11Z)) (SMP0075844); De Novo Triacylglycerol Biosynthesis TG(18:3(9Z,12Z,15Z)/18:4(6Z,9Z,12Z,15Z)/20:3(8Z,11Z,14Z)) (SMP0075845); De Novo Triacylglycerol Biosynthesis TG(18:3(9Z,12Z,15Z)/18:4(6Z,9Z,12Z,15Z)/20:4(5Z,8Z,11Z,14Z)) (SMP0075846); De Novo Triacylglycerol Biosynthesis TG(18:3(9Z,12Z,15Z)/18:4(6Z,9Z,12Z,15Z)/20:4(8Z,11Z,14Z,17Z)) (SMP0075847); De Novo Triacylglycerol Biosynthesis TG(18:3(9Z,12Z,15Z)/18:4(6Z,9Z,12Z,15Z)/20:5(5Z,8Z,11Z,14Z,17Z)) (SMP0075848); De Novo Triacylglycerol Biosynthesis TG(18:3(9Z,12Z,15Z)/18:4(6Z,9Z,12Z,15Z)/22:0) (SMP0075849); De Novo Triacylglycerol Biosynthesis TG(18:3(9Z,12Z,15Z)/18:4(6Z,9Z,12Z,15Z)/22:1(13Z)) (SMP0075850); De Novo Triacylglycerol Biosynthesis TG(18:3(9Z,12Z,15Z)/18:4(6Z,9Z,12Z,15Z)/22:2(13Z,16Z)) (SMP0075851); De Novo Triacylglycerol Biosynthesis TG(18:3(9Z,12Z,15Z)/18:4(6Z,9Z,12Z,15Z)/22:4(7Z,10Z,13Z,16Z)) (SMP0075852); De Novo Triacylglycerol Biosynthesis TG(18:3(9Z,12Z,15Z)/18:4(6Z,9Z,12Z,15Z)/22:5(4Z,7Z,10Z,13Z,16Z)) (SMP0075853); De Novo Triacylglycerol Biosynthesis TG(18:3(9Z,12Z,15Z)/18:4(6Z,9Z,12Z,15Z)/22:5(7Z,10Z,13Z,16Z,19Z)) (SMP0075854); De Novo Triacylglycerol Biosynthesis TG(18:3(9Z,12Z,15Z)/18:4(6Z,9Z,12Z,15Z)/22:6(4Z,7Z,10Z,13Z,16Z,19Z)) (SMP0075855); De Novo Triacylglycerol Biosynthesis TG(18:3(9Z,12Z,15Z)/18:4(6Z,9Z,12Z,15Z)/24:0) (SMP0075856); De Novo Triacylglycerol Biosynthesis TG(18:3(9Z,12Z,15Z)/18:4(6Z,9Z,12Z,15Z)/24:1(15Z)) (SMP0075857); De Novo Triacylglycerol Biosynthesis TG(18:3(9Z,12Z,15Z)/20:0/20:0) (SMP0075858); De Novo Triacylglycerol Biosynthesis TG(18:3(9Z,12Z,15Z)/20:0/20:1(11Z)) (SMP0075859); De Novo Triacylglycerol Biosynthesis TG(18:3(9Z,12Z,15Z)/20:0/20:2(11Z,14Z)) (SMP0075860); De Novo Triacylglycerol Biosynthesis TG(18:3(9Z,12Z,15Z)/20:0/20:3(5Z,8Z,11Z)) (SMP0075861); De Novo Triacylglycerol Biosynthesis TG(18:3(9Z,12Z,15Z)/20:0/20:3(8Z,11Z,14Z)) (SMP0075862); De Novo Triacylglycerol Biosynthesis TG(18:3(9Z,12Z,15Z)/20:0/20:4(5Z,8Z,11Z,14Z)) (SMP0075863); De Novo Triacylglycerol Biosynthesis TG(18:3(9Z,12Z,15Z)/20:0/20:4(8Z,11Z,14Z,17Z)) (SMP0075864); De Novo Triacylglycerol Biosynthesis TG(18:3(9Z,12Z,15Z)/20:0/20:5(5Z,8Z,11Z,14Z,17Z)) (SMP0075865); De Novo Triacylglycerol Biosynthesis TG(18:3(9Z,12Z,15Z)/20:0/22:0) (SMP0075866); De Novo Triacylglycerol Biosynthesis TG(18:3(9Z,12Z,15Z)/20:0/22:1(13Z)) (SMP0075867); De Novo Triacylglycerol Biosynthesis TG(18:3(9Z,12Z,15Z)/20:0/22:2(13Z,16Z)) (SMP0075868); De Novo Triacylglycerol Biosynthesis TG(18:3(9Z,12Z,15Z)/20:0/22:4(7Z,10Z,13Z,16Z)) (SMP0075869); De Novo Triacylglycerol Biosynthesis TG(18:3(9Z,12Z,15Z)/20:0/22:5(4Z,7Z,10Z,13Z,16Z)) (SMP0075870)